Candidate Homo sapiens genes, from OCR of the figure and alias matching: ARNT, APC, ZAP70, GADD45A, IFNG, STAT3, STAT1, CD80

Caption: (A) SOCS proteins interfere with Jak-STAT pathways induced by the interleukin receptors. SOCS-3 blocks STAT3 recruitment and reduces IL-6 and IL-17 expression. SOCS-1 is a negative regulator of Th1 response through the inhibition of STAT-1 activation. Signalling pathway of p38 is involved in proinflammatory cytokines expression. Beside the classical pathway of p38 activation mediated by MAPK, T-cells show an alternative route that is specifically inhibited by Gadd45a. (B) IDO is expressed mainly on DCs and macrophages. Its expression is regulated by several signals, including the engagement of B7 molecules by CTLA-4. Tryptophan (TRP) catabolism by IDO activity counteracts T cell activation by two mechanisms: TRP-induced starvation and by the production of proapoptotic metabolites, named kynurenines. After binding to its ligands (i.e. kynurenines) AhR is translocated to the nucleus where forms a complex with ARNT which induces its binding to dioxin response elements (DRE) promoting the expression of IL-10 and IL-22. In addition, AhR activation blocks STAT-1 and STAT-5 and downregulates Th17 differentiation. AhR activation also induces IL-10 expression on APC. Green plus symbols indicate tolerogenic signals.
Paper: Immunoregulatory molecules are master regulators of inflammation during the immune response. Hortensia de la Fuente, et al. FEBS Lett. ;586(18):2897-2905. PMC4152724, Fig. 2
Pathway figure: Immunoregulatory molecules are master regulators of inflammation during the immune response
